# 3-Hydroxypimeloyl-[acp] methyl ester
KEGG compound C20377
Also called: 3-Hydroxypimeloyl-[acyl-carrier protein] methyl ester

## Properties
- Formula: C8H13O4SR

## Reactions
- 3-Ketopimeloyl-[acp] methyl ester + NADPH + H+ <=> 3-Hydroxypimeloyl-[acp] methyl ester + NADP+ (R10120, EC 1.1.1.100)
- 3-Hydroxypimeloyl-[acp] methyl ester <=> Enoylpimeloyl-[acp] methyl ester + H2O (R10121, EC 4.2.1.59)

## Pathways
- Biotin metabolism (map00780)
- Metabolic pathways (map01100)
- Biosynthesis of cofactors (map01240)

## Modules
- Pimeloyl-ACP biosynthesis, BioC-BioH pathway, malonyl-ACP => pimeloyl-ACP (M00572)

## Cross-references
- PubChem: 163312115
